7,8-dihydroneopterin triphosphate biosynthesis in Desulfosudis oleivorans (strain DSM 6200 / JCM 39069 / Hxd3) (Desulfococcus oleovorans)

Class: Cofactor biosynthesis

Sub-pathway: 7,8-dihydroneopterin triphosphate from GTP
Step 1 of 1: GTP cyclohydrolase FolE2, gene folE2 (Dole_2224), UniProt A8ZUJ6, EC 3.5.4.16
  GTP + H2O = 7,8-dihydroneopterin 3'-triphosphate + formate + H(+) [RHEA:17473]
  Evidence for the pathway: by sequence model
